Role of miR-9 in zebrafish brain development.Notes: (A) Zebrafish forebrain: In the forebrain, miR-9 inhibits proneural gene her6 and targets Fgf signaling pathway genes (dusp6, pea3)
Role of miRNA-9 in Brain Development. Balachandar Radhakrishnan, et al. J Exp Neurosci. 2016;10:101-120. PMC5053108, Figure 7

Role of miR-9 in zebrafish brain development.Notes: (A) Zebrafish forebrain: In the forebrain, miR-9 inhibits proneural gene her6 and targets Fgf signaling pathway genes (dusp6, pea3). However, detailed study is not available on this account. (B) Zebrafish midbrain and hindbrain: The miR-9 regulates MHB by limiting Fgf8 and its receptor Fgfr1 expression within the MHB. The miR-9 regulates the progenitor state in the MH by regulating her5 and her9. (C) Zebrafish hindbrain: The miR-9 is regulated by Notch signaling and its target gene, her6. The miR-9 regulates proliferation by inhibiting Zic5 and differentiation by inhibiting elavl3.Abbreviations: MH, midbrain–hindbrain; MHB, MH boundary; miR-9, miRNA-9.

Automatic matches of the figure's words to Homo sapiens gene names (unchecked): MYH7, ZIC5, DUSP6, ELAVL3, FGFR1, FGF8
